KLK15 (Homo sapiens): relations recorded in Comparative Toxicogenomics Database

KLK15 is affected by 17beta-hydroxy-5alpha-androstan-3-one [PMID 29581250]; 2,3,7,8-tetrachlorodibenzodioxine [PMID 21296121]; 5-fluorouracil [PMID 16584549]; Resveratrol [PMID 23557933]; benzo[a]pyrene [PMID 27901495]; diazinon [PMID 22964155]; fonofos [PMID 22847954]; methotrexate [PMID 24449571]; parathion [PMID 22847954]; perfluorohexanesulfonic acid [PMID 25812627]; perfluorononanoic acid [PMID 25812627]; perfluorooctanoic acid [PMID 25812627]; rotenone [PMID 29955902]; terbufos [PMID 22847954]; valproic acid [PMID 29154799].